Variant: GRIN2B mutation
KEGG variant 2904v1, Homo sapiens
Type: Loss of function
Gene: GRIN2B  glutamate receptor ionotropic, NMDA 2B isoform a precursor

## Variations
mutations; OmimVar: 138252

## Networks
Calcium signaling (nt06528)
Neuroactive ligand signaling (nt06544)

## Diseases
Early infantile epileptic encephalopathy (H00606)
Autosomal dominant intellectual developmental disorder (H00773)

## References
Lemke JR et al. GRIN2B mutations in West syndrome and intellectual disability with focal epilepsy. Ann Neurol 75:147-54 (2014) doi:10.1002/ana.24073
Platzer K et al. GRIN2B encephalopathy: novel findings on phenotype, variant clustering, functional consequences and treatment aspects. J Med Genet 54:460-470 (2017) doi:10.1136/jmedgenet-2016-104509
